Organism: Corynebacterium sp. (strain P-1)

Sub-pathway: formate from 10-formyl-5,6,7,8-tetrahydrofolate
Step 1 of 1: Formyltetrahydrofolate deformylase, gene purU, UniProt Q46339, EC 3.5.1.10
  (6R)-10-formyltetrahydrofolate + H2O = (6S)-5,6,7,8-tetrahydrofolate + formate + H(+) [RHEA:19833]
  Evidence for the pathway: by sequence model

Pathway: IMP biosynthesis via de novo pathway (purine metabolism) in Corynebacterium sp. (strain P-1).
